Pathway figure: Diagrammatic representation of Beta-cell function
Paper: Hyperinsulinemic hypoglycemia in children and adolescents: Recent advances in understanding of pathophysiology and management. Maria Gϋemes, et al. Rev Endocr Metab Disord. 2020;21(4):577-597. PMC7560934, F1
Text mining of the figure suggests these Homo sapiens genes: SLC16A1, HK1, GCK, HNF4A, CACNA1D

Caption: Diagrammatic representation of β-cell function. Genetic defects associated with CHH are included in red. Postprandial glucose is taken into the β-cells via the glucose transporter 2 (GLUT2). Glucose then enters the glycolysis pathway followed by mitochondrial citric acid cycle (TCA) yielding the high-energy molecule, adenosine triphosphate (ATP). ATP molecules travel to and inhibit the potassium-dependent ATP channels (KATP), which prevents influx of potassium resulting in membrane depolarization. This triggers voltage-gated calcium channels to open and influx of calcium (Ca2+) occurs. The Ca2+ activates the enzyme phospholipase C (PLC) to produce inositol 1, 3, 5 triphosphate (IP3) and diacylglycerol (DAG) from phosphatidyl 1, 3 bisphosphate (PIP2). The IP3 molecule binds to the protein receptor on the endoplasmic reticulum (ER) to promote a release of Ca2+ from the ER. This subsequently increase in cytoplasmic Ca2+ promotes exocytosis of the pre-packaged mature insulin and active C-peptide, which are released into circulation. GLUT2: Glucose transporter 2; Glucokinase (GCK) encoded by GCK gene; ADP: Adenosine diphosphate; ATP: Adenosine triphosphate; Monocarboxylate transporter (MCT1) encoded by SLC16A1 gene; Glutamate dehydrogenase (GDH) encoded by GLUD1 gene; Uncoupling protein 2 (UCP2) encoded by UCP2 gene; L-3-hydroxyacyl-coenzyme A dehydrogenase (HADH) encoded by HADH gene; SUR1 subunit of the KATP channel encoded by the ABCC8 gene; Kir6.2 subunit of the KATP channel encoded by KCNJ11 gene; Hepatocyte nuclear factor 4α (HNF4α) encoded by HNF4A gene; Hepatocyte nuclear factor 1α (HNF1α) encoded by HNF1A gene; HK1: Hexokinase 1 encoded by the gene HK1; CACNA1D: calcium voltage-gated channel subunit alpha1 D. Mutations in Forkhead Box Protein A2 (FOXA2), Phosphoglucomutase 1 (PGM1) and Phosphomannomutase 2 (PMM2) are not included in the cartoon.
